Biphenyl degradation (ec00621)

Organism: Escherichia coli K-12 MG1655
Source: ECMDB

Reactions of these enzymes among the pathway's metabolites:
1. 4-hydroxy-2-oxopentanoate + 4-Hydroxy-2-oxopentanoate => Pyruvic acid + Acetaldehyde; enzyme: 4-hydroxy-2-oxovalerate aldolase (mhpE)

Proteins:
2-keto-4-pentenoate hydratase (mhpD, b0350, P77608); 4-hydroxy-2-oxovalerate aldolase (mhpE, b0352, P51020); 4-oxalocrotonate tautomerase (EC:5.3.2.-) (pptA, b1461, P31992); Acetaldehyde dehydrogenase (mhpF, b0351, P77580)

Metabolites:
2-Aminobenzoic acid; 2-Hydroxy-2,4-pentadienoate; 4-Hydroxy-2-oxopentanoate; Acetaldehyde; Acetyl-CoA; Coenzyme A; Hydrogen ion; NAD; NADH; Pyrocatechol; Pyruvic acid; Water